CTHRC1 (Homo sapiens): relations recorded in Comparative Toxicogenomics Database
This database curates links between chemicals and genes. Its gene-to-gene pairs are inferred by rule, often only because both genes are linked to the same chemical, so the cited papers may not show a direct effect.

CTHRC1 has its expression controlled by NOG [PMID 27188386]; PPARA [PMID 19710929]; TGFB1 [PMID 30165855].
CTHRC1 is affected by 17beta-estradiol [PMID 30165855]; 2,3,7,8-tetrachlorodibenzodioxine [PMID 20106945, 21632981, 32109520]; 4,4'-sulfonyldiphenol [PMID 34186270]; 5-aza-2'-deoxycytidine [PMID 21095227, 23300844]; Bisphenol B [PMID 34186270]; CGP 52608 [PMID 28238834]; N-nitrosodiethylamine [PMID 21527772]; Resveratrol [PMID 25888808]; S-(1,2-dichlorovinyl)-L-cysteine [PMID 35811015]; aflatoxin B1 [PMID 20106945, 21632981, 27153756]; all-trans-retinoic acid [PMID 21934132, 33167477]; aristolochic acid A [PMID 33212167]; arsenite(3-) [PMID 22959463]; belinostat [PMID 26272509, 27188386]; benzo[a]pyrene [PMID 22316170, 27901495, 34015484]; bis(2-ethylhexyl) phthalate [PMID 31163220]; bisphenol A [PMID 34186270]; butanal [PMID 26079696]; calcitriol [PMID 26485663]; calcium dichloride [PMID 25824407]; cisplatin [PMID 23300844]; copper(II) sulfate [PMID 19549813]; cyclosporin A [PMID 20106945, 21632981, 25562108, 27989131]; deoxynivalenol [PMID 31863870]; dicrotophos [PMID 28302478].
CTHRC1 is affected by dorsomorphin [PMID 27188386]; doxorubicin [PMID 29803840]; entinostat [PMID 26272509, 27188386]; gemcitabine [PMID 17039268]; mercury dibromide [PMID 26272509, 27188386]; panobinostat [PMID 27188386]; phenylmercury acetate [PMID 26272509, 27188386]; pirinixic acid [PMID 19710929]; propanal [PMID 26079696]; quercetin [PMID 21632981]; testosterone [PMID 33359661]; trichostatin A [PMID 24935251, 26272509, 27188386]; tris(2-butoxyethyl) phosphate [PMID 29024780]; tungsten molecular entity [PMID 28666766]; valproic acid [PMID 19101580, 21427059, 23179753, 24383497, 24935251, 25716160 and 5 more]; vorinostat [PMID 26272509, 27188386].
CTHRC1 is in a complex with RORA.